Environmental Pollutants
Rattus norvegicus, Comparative Toxicogenomics Database, MeSH D004785

Environmental Pollutants results in increased expression of mRNA:
- Aars1, Abcg3, Acot4, Actb, Akr1c1, Akr1c3l1, Akr1e2, Aldh1a1, Aldh8a1, Apob, Apool, Bcar3, Btf3l8, Ccnl2, Cdh1, Cdk2ap2, Chkb, Comt, Crot, Cwc15, Cxcl12, Cyp2c22, Cyp2c7, Cyp3a2, Cyp7b1, Dek, Dusp11, Ethe1, Fas, Fmo1, Foxa3, G0s2, Gpx1, H4c8, Hexim1, Higd1a, Hjv, Hsd17b6, Hsd3b1, Hsd3b7, Id2, Id4, Jup, Larp7, Lox, Mgat2, Mreg, Mybph, Nfe2l2, Nim1k, Ninj1, Nsmce4a, Oaf, Paics, Palmd, Pdia3, Pdlim1, Pnisr, Prdx1, Psen2, Psmb1, Psmc2, Psmc6, Rab1a, RL39, Rmdn2, Rnf31, Rpl23al2, Rpl31l7, Rpl32l1, Rpl36al2, Rpl5l1, Rps24-ps16, Sc5d, Sdc1, Sdf2, Sgk1, Sigmar1, Slc16a1, Slc16a4, Slc28a2, Slc34a2, Slco1a4, Slco1b2, Snrpg-ps1, Snw1, Srebf1, Stip1, Sult1e1, Sult2a2, Tent5a, Tmpo, Trim25, Tsc22d1, Uchl3, Ufl1, Utp11, Vgll2, Wac, Zfp347, Zfp36 (PMID 20064776)

Environmental Pollutants results in decreased expression of mRNA:
- Abcf1, Acadm, Aco2, Acot1, Agt, ANKHD1-EIF4EBP3, Anpep, Arsb, Ass1, Birc2, Bnip3-ps1, Btd, C11h21orf91, Canx, Cbs, Ccn6, Cep170, Clint1, Coq10b, Creg1, Crem, Cs, Cst8, Cyp2j4, Cyp3a18, Dbr1, Dhrs7, Dlgap1, Dpt, Fads2, Fads3, Fam89a, Fmo3, Gadd45a, Gnl3, Got1, Gys2, Hacl1, Hhex, Hmox1, Il1rn, Insig1, Kdsr, Lamtor4, Lpin1, Lrpprc, Mat1a, Mtch2, Nampt, Ndufa1, Nnmt, Nrbf2l1, Nup155, Nup37, Pck1, Pfdn6, Pfkfb1, Pnpla2, Polr2l, Por, Ppargc1a, Prxl2a, Ptpn2, Pxmp4, Rarres1, Rgs3, Rup2, Saa4, Sat1, Sdc4, Sdha, Sds, Sgms1, Sh3bp5, Sirt4, Slc20a1, Slc25a15, Slc25a25, Slc25a32, Slc38a2, Smim14, Tat, Tpm4, Tspan4, Uspl1, Xbp1 (PMID 20064776)
- Ache, Chrm1, Chrm2, Chrm3, Chrm4, Chrm5, Map2 (PMID 22872703)

Environmental Pollutants results in increased expression of protein:
- Bche (PMID 23573920)

Environmental Pollutants results in decreased secretion of protein:
- Gcg (PMID 26066519)

Environmental Pollutants results in decreased activity of:
- Ins1 (PMID 20064776)

Environmental Pollutants results in decreased expression of protein:
- Scgb1a1 (PMID 23573920)

Interactions in context:
- [Environmental Pollutants co-treated with Polychlorinated Biphenyls co-treated with Pesticides] results in decreased expression of ARAF mRNA (PMID 12655031)
- [Environmental Pollutants co-treated with Polychlorinated Biphenyls co-treated with Pesticides] results in decreased expression of ATP1A1 mRNA (PMID 12655031)
- [Environmental Pollutants co-treated with Polychlorinated Biphenyls co-treated with Pesticides] results in decreased expression of ATP6V0C mRNA (PMID 12655031)
- [Environmental Pollutants co-treated with Polychlorinated Biphenyls co-treated with Pesticides] results in decreased expression of AVPR2 mRNA (PMID 12655031)
- [Environmental Pollutants co-treated with Polychlorinated Biphenyls co-treated with Pesticides] results in decreased expression of B2M mRNA (PMID 12655031)
- [[Phytochemicals co-treated with Environmental Pollutants co-treated with Food Preservatives co-treated with Plasticizers co-treated with Sunscreening Agents co-treated with Insecticides co-treated with Fungicides, Industrial co-treated with Herbicides] affects the susceptibility to perfluoro-n-nonanoic acid] which results in decreased expression of BDNF protein (PMID 25588985)
- [Environmental Pollutants co-treated with Polychlorinated Biphenyls co-treated with Pesticides] results in decreased expression of CCND2 mRNA (PMID 12655031)
- [Environmental Pollutants co-treated with Polychlorinated Biphenyls co-treated with Pesticides] results in decreased expression of CCND3 mRNA (PMID 12655031)
- [Environmental Pollutants co-treated with Polychlorinated Biphenyls co-treated with Pesticides] results in decreased expression of COX8B mRNA (PMID 12655031)
- [Environmental Pollutants co-treated with Polychlorinated Biphenyls co-treated with Pesticides] results in decreased expression of CP mRNA (PMID 12655031)
- [Environmental Pollutants co-treated with Polychlorinated Biphenyls co-treated with Pesticides] results in decreased expression of CPT1A mRNA (PMID 12655031)
- [Environmental Pollutants co-treated with Polychlorinated Biphenyls co-treated with Pesticides] results in decreased expression of CRK mRNA (PMID 12655031)
- [perfluoro-n-nonanoic acid co-treated with [Phytochemicals co-treated with Environmental Pollutants co-treated with Food Preservatives co-treated with Plasticizers co-treated with Sunscreening Agents co-treated with Insecticides co-treated with Fungicides, Industrial co-treated with Herbicides]] results in increased expression of CYP19A1 mRNA (PMID 25588985)
- [Environmental Pollutants co-treated with Polychlorinated Biphenyls co-treated with Pesticides] results in decreased expression of CYP2A1 mRNA (PMID 12655031)
- [Environmental Pollutants co-treated with Polychlorinated Biphenyls co-treated with Pesticides] results in increased expression of CYP2C11 mRNA (PMID 12655031)
- [Environmental Pollutants co-treated with Polychlorinated Biphenyls co-treated with Pesticides] results in increased expression of CYP4F1 mRNA (PMID 12655031)
- [Environmental Pollutants co-treated with Polychlorinated Biphenyls co-treated with Pesticides] results in decreased expression of F2R mRNA (PMID 12655031)
- [Environmental Pollutants co-treated with Polychlorinated Biphenyls co-treated with Pesticides] results in increased expression of FABP1 mRNA (PMID 12655031)
- [Environmental Pollutants co-treated with Polychlorinated Biphenyls co-treated with Pesticides] results in decreased expression of FABP2 mRNA (PMID 12655031)
- [Environmental Pollutants co-treated with Polychlorinated Biphenyls co-treated with Pesticides] results in decreased expression of FBP1 mRNA (PMID 12655031)
- [Environmental Pollutants co-treated with Polychlorinated Biphenyls co-treated with Pesticides] results in decreased expression of FLT1 mRNA (PMID 12655031)
- [perfluoro-n-nonanoic acid co-treated with [Phytochemicals co-treated with Environmental Pollutants co-treated with Food Preservatives co-treated with Plasticizers co-treated with Sunscreening Agents co-treated with Insecticides co-treated with Fungicides, Industrial co-treated with Herbicides]] results in decreased expression of FSHB protein (PMID 25588985)
- [Environmental Pollutants co-treated with Polychlorinated Biphenyls co-treated with Pesticides] results in decreased expression of GHR mRNA (PMID 12655031)
- [Environmental Pollutants co-treated with Polychlorinated Biphenyls co-treated with Pesticides] results in increased expression of GNA12 mRNA (PMID 12655031)
- [Environmental Pollutants co-treated with Polychlorinated Biphenyls co-treated with Pesticides] results in decreased expression of GNAS mRNA (PMID 12655031)
- [Environmental Pollutants co-treated with Polychlorinated Biphenyls co-treated with Pesticides] results in decreased expression of GNB2 mRNA (PMID 12655031)
- [Environmental Pollutants co-treated with Polychlorinated Biphenyls co-treated with Pesticides] results in decreased expression of GPX3 mRNA (PMID 12655031)
- [Environmental Pollutants co-treated with Polychlorinated Biphenyls co-treated with Pesticides] results in decreased expression of GSTA4 mRNA (PMID 12655031)
- [Environmental Pollutants co-treated with Polychlorinated Biphenyls co-treated with Pesticides] results in increased expression of GSTM2 mRNA (PMID 12655031)
- [Environmental Pollutants co-treated with Polychlorinated Biphenyls co-treated with Pesticides] results in decreased expression of GUCY2C mRNA (PMID 12655031)
- [Environmental Pollutants co-treated with Polychlorinated Biphenyls co-treated with Pesticides] results in decreased expression of HMGB2 mRNA (PMID 12655031)
- [perfluoro-n-nonanoic acid co-treated with [Phytochemicals co-treated with Environmental Pollutants co-treated with Food Preservatives co-treated with Plasticizers co-treated with Sunscreening Agents co-treated with Insecticides co-treated with Fungicides, Industrial co-treated with Herbicides]] results in decreased expression of HSD11B1 mRNA (PMID 25588985)
- [perfluoro-n-nonanoic acid co-treated with [Phytochemicals co-treated with Environmental Pollutants co-treated with Food Preservatives co-treated with Plasticizers co-treated with Sunscreening Agents co-treated with Insecticides co-treated with Fungicides, Industrial co-treated with Herbicides]] results in decreased expression of HSD17B3 mRNA (PMID 25588985)
- [Environmental Pollutants co-treated with Polychlorinated Biphenyls co-treated with Pesticides] results in decreased expression of HSD3B5 mRNA (PMID 12655031)
- [Environmental Pollutants co-treated with Polychlorinated Biphenyls co-treated with Pesticides] results in decreased expression of HTR5B mRNA (PMID 12655031)
- [Environmental Pollutants co-treated with Polychlorinated Biphenyls co-treated with Pesticides] results in increased expression of IGF1 mRNA (PMID 12655031)
- [Environmental Pollutants co-treated with Polychlorinated Biphenyls co-treated with Pesticides] results in decreased expression of IGF2R mRNA (PMID 12655031)
- [Environmental Pollutants co-treated with Polychlorinated Biphenyls co-treated with Pesticides] results in decreased expression of IGFBP1 mRNA (PMID 12655031)
- [Environmental Pollutants co-treated with Polychlorinated Biphenyls co-treated with Pesticides] results in decreased expression of IL6R mRNA (PMID 12655031)
- Environmental Pollutants results in decreased expression of and results in decreased secretion of INS1 protein (PMID 26066519)
- [Environmental Pollutants co-treated with Polychlorinated Biphenyls co-treated with Pesticides] results in decreased expression of INSRR mRNA (PMID 12655031)
- [Environmental Pollutants co-treated with Polychlorinated Biphenyls co-treated with Pesticides] results in decreased expression of KCNJ11 mRNA (PMID 12655031)
- [Environmental Pollutants co-treated with Polychlorinated Biphenyls co-treated with Pesticides] results in decreased expression of KCNJ9 mRNA (PMID 12655031)
- [Environmental Pollutants co-treated with Polychlorinated Biphenyls co-treated with Pesticides] results in decreased expression of KLKB1 mRNA (PMID 12655031)
- [Environmental Pollutants co-treated with Polychlorinated Biphenyls co-treated with Pesticides] results in decreased expression of LCAT mRNA (PMID 12655031)
- [perfluoro-n-nonanoic acid co-treated with [Phytochemicals co-treated with Environmental Pollutants co-treated with Food Preservatives co-treated with Plasticizers co-treated with Sunscreening Agents co-treated with Insecticides co-treated with Fungicides, Industrial co-treated with Herbicides]] results in decreased expression of LHB protein (PMID 25588985)
- [Environmental Pollutants co-treated with Polychlorinated Biphenyls co-treated with Pesticides] results in increased expression of MAG mRNA (PMID 12655031)
- [Environmental Pollutants co-treated with Polychlorinated Biphenyls co-treated with Pesticides] results in decreased expression of MAPK14 mRNA (PMID 12655031)
- [Environmental Pollutants co-treated with Polychlorinated Biphenyls co-treated with Pesticides] results in decreased expression of MBP mRNA (PMID 12655031)
- [Environmental Pollutants co-treated with Polychlorinated Biphenyls co-treated with Pesticides] results in decreased expression of MEOX2 mRNA (PMID 12655031)
- [Environmental Pollutants co-treated with Polychlorinated Biphenyls co-treated with Pesticides] results in decreased expression of MET mRNA (PMID 12655031)
- [Environmental Pollutants co-treated with Polychlorinated Biphenyls co-treated with Pesticides] results in decreased expression of PHB1 mRNA (PMID 12655031)
- [Environmental Pollutants co-treated with Polychlorinated Biphenyls co-treated with Pesticides] results in decreased expression of PLA2G5 mRNA (PMID 12655031)
- [[Phytochemicals co-treated with Environmental Pollutants co-treated with Food Preservatives co-treated with Plasticizers co-treated with Sunscreening Agents co-treated with Insecticides co-treated with Fungicides, Industrial co-treated with Herbicides] affects the susceptibility to perfluoro-n-nonanoic acid] which results in decreased expression of POMC protein modified form (PMID 25588985)
- [Environmental Pollutants co-treated with Polychlorinated Biphenyls co-treated with Pesticides] results in decreased expression of POR mRNA (PMID 12655031)
- [Environmental Pollutants co-treated with Polychlorinated Biphenyls co-treated with Pesticides] results in decreased expression of PPM1B mRNA (PMID 12655031)
- [Environmental Pollutants co-treated with Polychlorinated Biphenyls co-treated with Pesticides] results in decreased expression of PRDX2 mRNA (PMID 12655031)
- [[Phytochemicals co-treated with Environmental Pollutants co-treated with Food Preservatives co-treated with Plasticizers co-treated with Sunscreening Agents co-treated with Insecticides co-treated with Fungicides, Industrial co-treated with Herbicides] affects the susceptibility to perfluoro-n-nonanoic acid] which results in decreased expression of PRL protein (PMID 25588985)
- [Environmental Pollutants co-treated with Polychlorinated Biphenyls co-treated with Pesticides] results in decreased expression of PSME1 mRNA (PMID 12655031)
- [Environmental Pollutants co-treated with Polychlorinated Biphenyls co-treated with Pesticides] results in decreased expression of PTP4A1 mRNA (PMID 12655031)
- [Environmental Pollutants co-treated with Polychlorinated Biphenyls co-treated with Pesticides] results in decreased expression of PTPRF mRNA (PMID 12655031)
- [Environmental Pollutants co-treated with Polychlorinated Biphenyls co-treated with Pesticides] results in increased expression of PTPRF mRNA (PMID 12655031)
- [Environmental Pollutants co-treated with Polychlorinated Biphenyls co-treated with Pesticides] results in decreased expression of RAB1A mRNA (PMID 12655031)
- [Environmental Pollutants co-treated with Polychlorinated Biphenyls co-treated with Pesticides] results in decreased expression of RPS19 mRNA (PMID 12655031)
- [Environmental Pollutants co-treated with Polychlorinated Biphenyls co-treated with Pesticides] results in decreased expression of RPS3A mRNA (PMID 12655031)
- [Environmental Pollutants co-treated with Polychlorinated Biphenyls co-treated with Pesticides] results in decreased expression of SLC10A1 mRNA (PMID 12655031)
- [perfluoro-n-nonanoic acid co-treated with [Phytochemicals co-treated with Environmental Pollutants co-treated with Food Preservatives co-treated with Plasticizers co-treated with Sunscreening Agents co-treated with Insecticides co-treated with Fungicides, Industrial co-treated with Herbicides]] results in increased expression of SLC22A6 protein (PMID 25588985)
- [Phytochemicals co-treated with Environmental Pollutants co-treated with Food Preservatives co-treated with Plasticizers co-treated with Sunscreening Agents co-treated with Insecticides co-treated with Fungicides, Industrial co-treated with Herbicides] inhibits the reaction [perfluoro-n-nonanoic acid results in decreased expression of SLCO4C1 protein] (PMID 25588985)
- [Environmental Pollutants co-treated with Polychlorinated Biphenyls co-treated with Pesticides] results in decreased expression of SMN1 mRNA (PMID 12655031)
- [Environmental Pollutants co-treated with Polychlorinated Biphenyls co-treated with Pesticides] results in decreased expression of SOD1 mRNA (PMID 12655031)
- [Environmental Pollutants co-treated with Polychlorinated Biphenyls co-treated with Pesticides] results in decreased expression of SPINK1 mRNA (PMID 12655031)
- [Environmental Pollutants co-treated with Polychlorinated Biphenyls co-treated with Pesticides] results in increased expression of SPINK1 mRNA (PMID 12655031)
- [Environmental Pollutants co-treated with Polychlorinated Biphenyls co-treated with Pesticides] results in decreased expression of STS mRNA (PMID 12655031)
- [Environmental Pollutants co-treated with Polychlorinated Biphenyls co-treated with Pesticides] results in decreased expression of TIMP2 mRNA (PMID 12655031)
- [Environmental Pollutants co-treated with Polychlorinated Biphenyls co-treated with Pesticides] results in increased expression of TIMP2 mRNA (PMID 12655031)
- [Environmental Pollutants co-treated with Polychlorinated Biphenyls co-treated with Pesticides] results in decreased expression of TNFRSF1A mRNA (PMID 12655031)
- [Environmental Pollutants co-treated with Polychlorinated Biphenyls co-treated with Pesticides] results in increased expression of TOP2A mRNA (PMID 12655031)
- [Environmental Pollutants co-treated with Polychlorinated Biphenyls co-treated with Pesticides] results in decreased expression of YWHAE mRNA (PMID 12655031)

Effects on cell and tissue processes:
- Environmental Pollutants results in increased positive regulation of cell death, in Insulin-Secreting Cells (PMID 26066519)
- Environmental Pollutants results in increased positive regulation of cell death, in Glucagon-Secreting Cells (PMID 26066519)
- [Environmental Pollutants co-treated with Polychlorinated Biphenyls co-treated with Pesticides] affects regulation of gene expression, in Liver (PMID 12655031)
